Curated chemical-gene interactions, Comparative Toxicogenomics Database
Organism: Mus musculus

Effects on cell and tissue processes:
- [1,3-butadiene affects carbohydrate metabolic process] which results in increased abundance of the compound, in Lung (PMID 34648870)
- [Diquat affects ribonucleotide metabolic process] which results in decreased abundance of the compound, in Kidney (PMID 36851058)

Compound: Cytidine Monophosphate N-Acetylneuraminic Acid (MeSH D003569)
